Pathway: UMP biosynthesis via salvage pathway
Organism: Streptococcus salivarius

Class: Pyrimidine metabolism

Sub-pathway: UMP from uracil
Step 1 of 1: Uracil phosphoribosyltransferase, gene upp, UniProt P36399, EC 2.4.2.9
  UMP + diphosphate = 5-phospho-alpha-D-ribose 1-diphosphate + uracil [RHEA:13017]
  Cofactors: Mg(2+)
  Regulation: Allosterically activated by GTP.
  Function: Catalyzes the conversion of uracil and 5-phospho-alpha-D-ribose 1-diphosphate (PRPP) to UMP and diphosphate.
  Evidence for the pathway: by sequence model
